Pathway figure: Butyrate to combat obesity and obesity‐associated metabolic disorders: Current status and future implications for therapeutic use
Paper: Butyrate to combat obesity and obesity‐associated metabolic disorders: Current status and future implications for therapeutic use. Thirza van Deuren, et al. Obes Rev. 2022 Oct;23(10):e13498. PMC9541926, F1

Caption: The microbial synthesis of butyrate in the colonic lumen. First, dietary fibers (carbohydrates) are broken down to monosaccharides and, subsequently, phosphoenolpyruvate through the Embden–Meyerhof–Parnas pathway. Thereafter, acetyl‐CoA is produced via pyruvate, which eventually gets converted to butyryl‐CoA. Butyryl‐CoA can be converted to butyrate through two pathways. The most common one uses acetate as a cosubstrate to generate butyrate and an acetyl‐CoA molecule and the other, less common, pathway, produces butyrate via butyrate‐phosphate. Both pathways are regulated by different enzymes (indicated in red in the figure). Created with BioRender.com
